Prl2b1
Organism: Mus musculus
Protein name: Prolactin-2B1

Receptors in cell-cell communication lists:
- Prlr (Prolactin receptor): listed by CellTalkDB; PMID 28245452